DL-Glyceryl 1-phosphate (cpd16494) in ModelSEED biochemistry

formula C3H7O6P, charge -2, mass 171.0; SMILES O=P([O-])([O-])OC[C@@H](O)CO; InChIKey AWUCVROLDVIAJX-VKHMYHEASA-L

Synonyms: (2S)-2,3-dihydroxypropyl phosphate; sn-glycerol 1-phosphate; D-glycerol 3-phosphate; DL-Glycerol 1-phosphate; DL-Glycerol 3-phosphate; Glycerol 1-phosphate; L-Glycerol 1-phosphate; L-alpha-glycerophosphate

KEGG C00623, C03189; MetaCyc CPD0-1186, SN-GLYCEROL-1-PHOSPHATE; ChEBI 57685; BiGG glyc1p

Formed in:
- H2O + Glycerol 1,2-cyclic phosphate => H+ + DL-Glyceryl 1-phosphate (rxn11961, EC 3.1.4.42)
- L-1-PHOSPHATIDYL-GLYCEROL + Prolipoproteins <=> DL-Glyceryl 1-phosphate + Diacylglycerol-Prolipoproteins (rxn25995)
- ATP + Glycerol <=> ADP + H+ + DL-Glyceryl 1-phosphate (rxn30683)
- 2 H+ + Glycerone-phosphate + 2 e- <=> DL-Glyceryl 1-phosphate (rxn30986)
- PPi + Glycerol <=> Phosphate + H+ + DL-Glyceryl 1-phosphate (rxn39280)
- L-1-PHOSPHATIDYL-GLYCEROL + L-Cysteine-Desulfurases <=> H+ + DL-Glyceryl 1-phosphate + a [prolipoprotein]-S-1,2-diacyl-sn-glyceryl-L-cysteine (rxn45211, EC 2.5.1.145)
- Phosphatidylglycerol + L-cysteinyl-[prolipoprotein] <=> H+ + DL-Glyceryl 1-phosphate + S-1,2-diacyl-sn-glyceryl-L-cysteinyl-[prolipoprotein] (rxn54142)
Consumed in:
- H2O + DL-Glyceryl 1-phosphate => Phosphate + Glycerol (rxn14260, EC 3.1.3.21)
- NAD + DL-Glyceryl 1-phosphate <=> NADH + H+ + Glycerone-phosphate (rxn15545, EC 1.1.1.261)
- NADP + DL-Glyceryl 1-phosphate <=> NADPH + H+ + Glycerone-phosphate (rxn15546, EC 1.1.1.261)
- DL-Glyceryl 1-phosphate + NAD-P-OR-NOP <=> H+ + Glycerone-phosphate + NADH-P-OR-NOP (rxn16873, EC 1.1.1.261)
- Geranylgeranyl diphosphate + DL-Glyceryl 1-phosphate <=> PPi + sn-3-O-(geranylgeranyl)glyceryl 1-phosphate (rxn17641, EC 2.5.1.41)
- Ubiquinone-8 + DL-Glyceryl 1-phosphate => Glycerone-phosphate + Ubiquinol-8 (rxn30682)
- indol + DL-Glyceryl 1-phosphate => 2 H+ + Indoleglycerol phosphate (rxn30790)
- FAD + DL-Glyceryl 1-phosphate <=> Glycerone-phosphate + FADH2 (rxn30880)
- DL-Glyceryl 1-phosphate + Unknown-Quinones <=> Glycerone-phosphate + Unknown-Quinols (rxn30988)
- Geranylgeranyl diphosphate + DL-Glyceryl 1-phosphate <=> PPi + sn-3-O-(Geranylgeranyl)glycerol 1-phosphate (rxn39448)
- DL-Glyceryl 1-phosphate + CDP-2,3-bis-O-(geranylgeranyl)-sn-glycerol <=> CMP + H+ + archaetidylglycerol phosphate (rxn42257)
- all-trans-Heptaprenyl diphosphate + DL-Glyceryl 1-phosphate <=> PPi + 3-heptaprenyl-sn-glycero-1-phosphate (rxn50198)
- pendp + DL-Glyceryl 1-phosphate <=> PPi + sn-3-(O-farnesylgeranyl)glycerol 1-phosphate (rxn58066)